Source: MiMeDB, the Microbial Metabolites Database

Reactions (main precursor => main product)
2-Methyl-3-oxopropanoic acid => (S)-b-aminoisobutyric acid; enzyme: 4-aminobutyrate aminotransferase; type: l-3-aminoisobutyrate transaminase, mitochondrial; found in 1 microbe; source VMH
(S)-3-Hydroxyisobutyryl-CoA => (S)-3-Hydroxyisobutyric acid; type: 3-hydroxyisobutyryl coenzyme a hydrolase, mitochondrial; found in 1 microbe; source VMH
2-Methylacetoacetyl-CoA => Acetyl-CoA; enzyme: acetyl-CoA acyltransferase 2; type: acetyl coenzyme a c-acetyltransferase, mitochondrial; found in 1 microbe; source KEGG; VMH
2-Methylbutyryl-CoA => Tiglyl-CoA; enzyme: acyl-CoA dehydrogenase, C-4 to C-12 straight chain; type: acyl coenzyme a dehydrogenase (2-methylbutanoyl coenzyme a), mitochondrial; source VMH
FAD => 3-Methylcrotonyl-CoA; enzyme: isovaleryl-CoA dehydrogenase; type: acyl coenzyme a dehydrogenase (isovaleryl coenzyme a), mitochondrial; source KEGG; VMH
FAD => Methacrylyl-CoA; enzyme: acyl-CoA dehydrogenase family, member 8; type: acyl coenzyme a dehydrogenase (isobutyryl coenzyme a), mitochondrial; source VMH

Subsystem: Valine, leucine, and isoleucine metabolism